probable permease of ABC transporter (PA4860)

Organism: Pseudomonas aeruginosa PAO1
Location: Cytoplasmic Membrane
General function: transport
Specific function: transporter activity

Gene Ontology
Component: membrane
Function: transporter activity
Process: transport